# RNF41
Type: protein
Organism: Homo sapiens
Identifier: Q9H4P4
Protein name: E3 ubiquitin-protein ligase NRDP1

Targets:
1. RNF41 destabilizes ERBB3 by polyubiquitination. PMID 12411582
2. RNF41 destabilizes PRKN by polyubiquitination. PMID 18541373
3. RNF41 destabilizes PRKN by ubiquitination. PMID 18541373
4. RNF41 destabilizes USP8 by ubiquitination. PMID 23750007
5. RNF41 destabilizes VPS52 by ubiquitination. PMID 28542518